Reactions and enzymes of one metabolic pathway (part 1 of 2)
1. N2-(D-1-carboxyethyl)-L-arginine + NAD+ + H2O = L-arginine + pyruvate + NADH + H+
   enzyme: D-octopine dehydrogenase (EC 1.5.1.11)
   note: natural substrates
   ids: KEGG R00562; MetaCyc 1.5.1.11-RXN; SABIO-RK 8873; BRENDA BR1282
2. 4-acetamidobutanoate + H2O = acetate + 4-aminobutanoate
   enzyme: 4-acetamidobutyrate deacetylase (EC 3.5.1.63)
   note: natural substrates
   ids: KEGG R01987; MetaCyc RXN-36; BRENDA BR29513
3. S-adenosyl-L-methionine = S-adenosyl 3-(methylsulfanyl)propylamine + CO2
   enzyme: arginine decarboxylase (EC 4.1.1.19) [Escherichia coli K-12 adiA, speA; Arabidopsis thaliana ADC1, ADC2; Bacillus subtilis subsp. subtilis str. 168 speA]; adenosylmethionine decarboxylase (EC 4.1.1.50) [Homo sapiens AMD1; Mus musculus Amd1, Amd2; Saccharomyces cerevisiae S288C SPE2; Escherichia coli K-12 speD; Arabidopsis thaliana SAMDC1, SAMDC2, SAMDC3, SAMDC4; Bacillus subtilis subsp. subtilis str. 168 speH]
   note: natural substrates
   ids: KEGG R00178; MetaCyc SAMDECARB-RXN; SABIO-RK 731; BRENDA BR310
4. S-adenosyl-L-methionine + guanidinoacetate = S-adenosyl-L-homocysteine + creatine
   enzyme: guanidinoacetate N-methyltransferase (EC 2.1.1.2) [Homo sapiens GAMT; Mus musculus Gamt]
   note: natural substrates
   ids: KEGG R01883; MetaCyc GUANIDINOACETATE-N-METHYLTRANSFERASE-RXN; SABIO-RK 1943; BRENDA BR43886
5. L-glutamyl 5-phosphate + NADPH + H+ = L-glutamate 5-semialdehyde + phosphate + NADP+
   enzyme: glutamate-5-semialdehyde dehydrogenase (EC 1.2.1.41) [Homo sapiens ALDH18A1; Mus musculus Aldh18a1; Saccharomyces cerevisiae S288C PRO2; Escherichia coli K-12 proA; Arabidopsis thaliana P5CSA, P5CSB; Bacillus subtilis subsp. subtilis str. 168 proA]
   note: natural substrates
   ids: KEGG R03313; MetaCyc GLUTSEMIALDEHYDROG-RXN; SABIO-RK 3127; BRENDA BR36782
6. spermidine + acceptor + H2O = propane-1,3-diamine + 4-aminobutanal + reduced acceptor
   enzyme: methylamine dehydrogenase (amicyanin) (EC 1.4.9.1); spermidine dehydrogenase (EC 1.5.99.6)
   note: natural substrates
   ids: KEGG R01915; MetaCyc SPERMIDINE-DEHYDROGENASE-RXN; SABIO-RK 1969; BRENDA BR36917
7. L-arginine + glycine = L-ornithine + guanidinoacetate
   enzyme: glycine amidinotransferase (EC 2.1.4.1) [Homo sapiens GATM; Mus musculus Gatm]
   note: natural substrates
   ids: KEGG R00565; MetaCyc GLYCINE-AMIDINOTRANSFERASE-RXN; SABIO-RK 975; BRENDA BR43955
8. succinyl-CoA + L-arginine = CoA + N2-succinyl-L-arginine
   enzyme: arginine N-succinyltransferase (EC 2.3.1.109) [Escherichia coli K-12 astA]
   note: natural substrates
   ids: KEGG R00832; MetaCyc ARGININE-N-SUCCINYLTRANSFERASE-RXN; BRENDA BR43973
9. trans-3-hydroxy-L-proline = 1-pyrroline 2-carboxylate + H2O
   enzyme: trans-L-3-hydroxyproline dehydratase (EC 4.2.1.77) [Homo sapiens L3HYPDH; Mus musculus L3hypdh]
   note: two-step reaction   2,3-Dehydroproline is an intermediate; natural substrates
   ids: KEGG R04374; MetaCyc TRANS-L-3-HYDROXYPROLINE-DEHYDRATASE-RXN; SABIO-RK 4070; BRENDA BR454
10. erythro-4-hydroxy-L-glutamate + 2-oxoglutarate = (4R)-4-hydroxy-2-oxoglutarate + L-glutamate
   enzyme: aspartate transaminase (EC 2.6.1.1) [Homo sapiens GOT1L1, GOT1, GOT2; Mus musculus Got1l1, Got1, Got2; Saccharomyces cerevisiae S288C AAT2, AAT1; Escherichia coli K-12 aspC; Arabidopsis thaliana ASP1, ASP2, ASP3, ASP4, ASP5, PAT; Bacillus subtilis subsp. subtilis str. 168 aspB, yhdR]; 4-hydroxyglutamate transaminase (EC 2.6.1.23)
   note: natural substrates
   ids: KEGG R05052; MetaCyc 4-HYDROXYGLUTAMATE-AMINOTRANSFERASE-RXN; BRENDA BR47675
11. N2-(D-1,3-dicarboxypropyl)-L-arginine + NADP+ + H2O = L-arginine + 2-oxoglutarate + NADPH + H+
   enzyme: D-nopaline dehydrogenase (EC 1.5.1.19)
   note: natural substrates
   ids: KEGG R00563; MetaCyc 1.5.1.19-RXN; BRENDA BR49536
12. 4-(gamma-L-glutamylamino)butanal + NADP+ + H2O = 4-(gamma-L-glutamylamino)butanoate + NADPH + H+
   enzyme: 4-(gamma-glutamylamino)butanal dehydrogenase (EC 1.2.1.99) [Escherichia coli K-12 puuC]
   note: natural substrates
   ids: KEGG R07418; MetaCyc RXN0-3922; BRENDA BR49659
13. 4-(gamma-L-glutamylamino)butanal + NAD+ + H2O = 4-(gamma-L-glutamylamino)butanoate + NADH + H+
   enzyme: 4-(gamma-glutamylamino)butanal dehydrogenase (EC 1.2.1.99) [Escherichia coli K-12 puuC]
   note: natural substrates
   ids: KEGG R07417; MetaCyc RXN0-3922_WOP; BRENDA BR49659_WOP
14. L-aspartic 4-semialdehyde + 1,3-diaminopropane + NADPH + H+ = carboxynorspermidine + NADP+ + H2O
   enzyme: carboxynorspermidine dehydrogenase (EC 1.4.1.B4); carboxynorspermidine synthase (EC 1.5.1.43)
   note: natural substrates
   ids: KEGG R09080; MetaCyc RXN-11565; SABIO-RK 14726; BRENDA BR49680
15. carboxyspermidine = spermidine + CO2
   enzyme: carboxynorspermidine decarboxylase (EC 4.1.1.96)
   note: A pyridoxal 5'-phosphate enzyme. Part of a bacterial polyamine biosynthesis pathway. The enzyme is essential for biofilm formation in the bacterium |FRAME: TAX-666| |CITS: [19196710]|. The enzyme from |FRAME: TAX-197| only produces spermidine in vivo even though it also shows activity with carboxynorspermidine in vitro |CITS: [22025614]|.; natural substrates
   ids: KEGG R09081; MetaCyc RXN-11564; SABIO-RK 15692; BRENDA BR50202
16. carboxyspermidine + H2O + NADP+ = L-aspartate 4-semialdehyde + putrescine + NADPH + H+
   enzyme: carboxynorspermidine dehydrogenase (EC 1.4.1.B4); carboxynorspermidine synthase (EC 1.5.1.43)
   note: natural substrates
   ids: KEGG R09079; MetaCyc RXN-11566; BRENDA BR50244
17. N-(4-aminobutyl)-L-glutamine + H2O + O2 = N-(4-oxobutyl)-L-glutamine + NH3 + H2O2
   enzyme:  (EC 1.4.3); gamma-glutamylputrescine oxidase (EC 1.4.3.B1);  (EC 1.4.3.M3)
   note: natural substrates
   ids: KEGG R07415; MetaCyc RXN0-3921; BRENDA BR51104
18. 5-Amino-2-oxopentanoic acid <=> 1-Pyrroline-2-carboxylate + H2O
   enzyme:  (EC SPONTANEOUS); spontaneous reaction (EC 0.0.0.0)
   note: non-enzymatic; natural substrates
   ids: KEGG R03249; MetaCyc RXN-6861; BRENDA BR52882
19. N-acetyl-4-aminobutyraldehyde + NAD+ + H2O = N-acetyl-4-aminobutyrate + NADH
   enzyme: aminobutyraldehyde dehydrogenase (EC 1.2.1.19) [Homo sapiens ALDH1A1, ALDH9A1, ALDH2; Mus musculus Aldh1a1, Aldh9a1, Aldh2; Escherichia coli K-12 patD, puuC; Arabidopsis thaliana ALDH10A8, ALDH10A9]; aldehyde dehydrogenase (NAD+) (EC 1.2.1.3) [Homo sapiens ALDH1A1, ALDH1B1, ALDH3A2, ALDH3B2, ALDH7A1, ALDH9A1, ALDH2; Mus musculus Aldh1a1, Aldh1a7, Aldh1b1, Aldh3a2, Aldh3b2, Aldh3b3, Aldh7a1, Aldh9a1, Aldh2; Saccharomyces cerevisiae S288C ALD2, ALD3, HFD1; Arabidopsis thaliana ALDH22A1, ALDH2B4, ALDH2B7, ALDH2C4, ALDH3F1, ALDH3H1, ALDH3I1, ALDH7B4; Bacillus subtilis subsp. subtilis str. 168 ywdH, aldX, dhaS, aldY]
   note: natural substrates
   ids: KEGG R05050; MetaCyc RXN-37; SABIO-RK 4679; BRENDA BS231538
20. acetyl-CoA + putrescine = CoA + N-acetylputrescine
   enzyme: diamine N-acetyltransferase (EC 2.3.1.57) [Homo sapiens KAT2B, SAT1, SAT2; Mus musculus Kat2b, Sat1, Sat2; Escherichia coli K-12 speG; Bacillus subtilis subsp. subtilis str. 168 bltD, paiA]
   note: natural substrates
   ids: KEGG R01154; MetaCyc RXN-0; BRENDA BS321081
21. 4-aminobutyraldehyde + NADP+ + H2O = 4-aminobutanoate + NADPH
   enzyme:  (EC 1.2.1); aminobutyraldehyde dehydrogenase (EC 1.2.1.19) [Homo sapiens ALDH1A1, ALDH9A1, ALDH2; Mus musculus Aldh1a1, Aldh9a1, Aldh2; Escherichia coli K-12 patD, puuC; Arabidopsis thaliana ALDH10A8, ALDH10A9]; aldehyde dehydrogenase (NAD+) (EC 1.2.1.3) [Homo sapiens ALDH1A1, ALDH1B1, ALDH3A2, ALDH3B2, ALDH7A1, ALDH9A1, ALDH2; Mus musculus Aldh1a1, Aldh1a7, Aldh1b1, Aldh3a2, Aldh3b2, Aldh3b3, Aldh7a1, Aldh9a1, Aldh2; Saccharomyces cerevisiae S288C ALD2, ALD3, HFD1; Arabidopsis thaliana ALDH22A1, ALDH2B4, ALDH2B7, ALDH2C4, ALDH3F1, ALDH3H1, ALDH3I1, ALDH7B4; Bacillus subtilis subsp. subtilis str. 168 ywdH, aldX, dhaS, aldY]
   note: natural substrates
   ids: KEGG R01986; MetaCyc RXN-14209; SABIO-RK 2027; BRENDA BS371909
22. ATP + L-histidine + 4-aminobutanoate = ADP + phosphate + homocarnosine
   enzyme: carnosine synthase (EC 6.3.2.11) [Homo sapiens CARNS1; Mus musculus Carns1]
   note: homocarnosine is synthesized by |FRAME: CPLX-8005| with catalytic efficiency that is 14-26-fold lower than for carnosine |CITS: [2009775]|.; natural substrates
   ids: KEGG R01991; MetaCyc RXN-11222; BRENDA BS404431
23. L-proline + a quinone = (S)-1-pyrroline-5-carboxylate + a quinol
   enzyme: proline dehydrogenase (EC 1.5.5.2) [Homo sapiens PRODH2, PRODH; Mus musculus Prodh2, Prodh; Saccharomyces cerevisiae S288C PUT1; Escherichia coli K-12 putA; Arabidopsis thaliana POX1, POX2; Bacillus subtilis subsp. subtilis str. 168 fadM, putB]; proline dehydrogenase (acceptor) (EC 1.5.99.B2)
   note: natural substrates
   ids: KEGG R01253; BRENDA BR36918
24. trans-4-hydroxy-L-proline + a quinone = (3R,5S)-3-hydroxy-1-pyrroline-5-carboxylate + a quinol
   enzyme: hydroxyproline dehydrogenase (EC 1.5.5.3) [Homo sapiens PRODH2; Mus musculus Prodh2]
   note: natural substrates
   ids: KEGG R03295; BRENDA BR52128
25. arginine + 4-aminobutyric acid = 4-guanidinobutyric acid + ornithine
   enzyme: glycine amidinotransferase (EC 2.1.4.1) [Homo sapiens GATM; Mus musculus Gatm]
   note: natural substrates
   ids: KEGG R01989; BRENDA BS320131
26. feruloyl-CoA + putrescine = CoA + N-feruloylputrescine
   enzyme:  (EC 2.3.1); putrescine N-hydroxycinnamoyltransferase (EC 2.3.1.138); agmatine N4-coumaroyltransferase (EC 2.3.1.64) [Arabidopsis thaliana ACT]
   note: natural substrates
   ids: KEGG R09257; BRENDA BS320491
27. coumaroyl-CoA + putrescine = CoA + N-coumaroylputrescine
   enzyme:  (EC 2.3.1); putrescine N-hydroxycinnamoyltransferase (EC 2.3.1.138); agmatine N4-coumaroyltransferase (EC 2.3.1.64) [Arabidopsis thaliana ACT]
   note: natural substrates
   ids: KEGG R09256; BRENDA BS320494
28. Hydroxyproline + NADP+ <=> L-1-Pyrroline-3-hydroxy-5-carboxylate + NADPH + H+
   enzyme: pyrroline-5-carboxylate reductase (EC 1.5.1.2) [Homo sapiens PYCR1, PYCR2, PYCR3; Mus musculus Pycr1, Pycr2, Pycr3; Saccharomyces cerevisiae S288C PRO3; Escherichia coli K-12 proC; Arabidopsis thaliana PROC1; Bacillus subtilis subsp. subtilis str. 168 proH, proI, proG]
   note: natural substrates
   ids: KEGG R03293; MetaCyc RXN66-546
29. Hydroxyproline + NAD+ <=> L-1-Pyrroline-3-hydroxy-5-carboxylate + NADH + H+
   enzyme: pyrroline-5-carboxylate reductase (EC 1.5.1.2) [Homo sapiens PYCR1, PYCR2, PYCR3; Mus musculus Pycr1, Pycr2, Pycr3; Saccharomyces cerevisiae S288C PRO3; Escherichia coli K-12 proC; Arabidopsis thaliana PROC1; Bacillus subtilis subsp. subtilis str. 168 proH, proI, proG]
   note: natural substrates
   ids: KEGG R03291; MetaCyc RXN66-546_WOP
30. D-Proline + Oxygen <=> 1-Pyrroline-2-carboxylate + Hydrogen peroxide
   enzyme: glycine oxidase (EC 1.4.3.19) [Bacillus subtilis subsp. subtilis str. 168 thiO]; D-amino-acid oxidase (EC 1.4.3.3) [Homo sapiens DAO; Mus musculus Dao]
   note: natural substrates
   ids: KEGG R02894; SABIO-RK 2754
31. 5-Aminopentanoate <=> D-Proline
   enzyme: D-proline reductase (EC 1.21.4.1); 2,4-diaminopentanoate dehydrogenase (EC 1.4.1.12)
   note: incomplete reaction (donor is unidentified in vivo, dl-dihydrolipoate [CPD:C02147] or other dithiols in vitro); natural substrates
   ids: KEGG R02825
32. D-Aspartate + (4R)-4-Hydroxy-2-oxoglutarate <=> Oxaloacetate + L-erythro-4-Hydroxyglutamate
   enzyme: D-amino-acid transaminase (EC 2.6.1.21) [Arabidopsis thaliana DAAT; Bacillus subtilis subsp. subtilis str. 168 dat]
   note: natural substrates
   ids: KEGG R05053
33. L-arginine + H2O = L-ornithine + urea
   enzyme: arginase (EC 3.5.3.1) [Homo sapiens ARG1, ARG2, AGMAT; Mus musculus Arg1, Arg2, Agmat; Saccharomyces cerevisiae S288C CAR1; Arabidopsis thaliana ARGAH1, ARGAH2; Bacillus subtilis subsp. subtilis str. 168 rocF]; guanidinobutyrase (EC 3.5.3.7) [Homo sapiens AGMAT; Mus musculus Agmat]
   note: natural substrates
   ids: KEGG R00551; MetaCyc ARGINASE-RXN; SABIO-RK 574; BRENDA BR19260
34. L-arginine = agmatine + CO2
   enzyme: ornithine decarboxylase (EC 4.1.1.17) [Homo sapiens ODC1; Mus musculus Odc1; Saccharomyces cerevisiae S288C SPE1; Escherichia coli K-12 speC, speF]; arginine decarboxylase (EC 4.1.1.19) [Escherichia coli K-12 adiA, speA; Arabidopsis thaliana ADC1, ADC2; Bacillus subtilis subsp. subtilis str. 168 speA]
   note: natural substrates
   ids: KEGG R00566; MetaCyc ARGDECARBOX-RXN; SABIO-RK 594; BRENDA BR279
35. L-arginine + O2 = 4-guanidinobutanamide + CO2 + H2O
   enzyme: arginine 2-monooxygenase (EC 1.13.12.1); lysine 2-monooxygenase (EC 1.13.12.2)
   note: natural substrates
   ids: KEGG R00559; MetaCyc ARGININE-2-MONOOXYGENASE-RXN; BRENDA BR40466
36. ATP + L-arginine = ADP + Nomega-phospho-L-arginine
   enzyme: agmatine kinase (EC 2.7.3.10); arginine kinase (EC 2.7.3.3); hypotaurocyamine kinase (EC 2.7.3.6)
   note: natural substrates
   ids: KEGG R00554; MetaCyc ARGININE-KINASE-RXN; SABIO-RK 966; BRENDA BR47834
37. L-arginine + pyruvate = 5-guanidino-2-oxopentanoate + L-alanine
   enzyme: (R)-3-amino-2-methylpropionate-pyruvate transaminase (EC 2.6.1.40) [Homo sapiens AGXT2; Mus musculus Agxt2]; serine-pyruvate transaminase (EC 2.6.1.51) [Homo sapiens AGXT; Mus musculus Agxt; Arabidopsis thaliana AGT1]; arginine-pyruvate transaminase (EC 2.6.1.84)
   note: natural substrates
   ids: KEGG R08197; MetaCyc RXN-8956; BRENDA BR48810
38. 2 L-arginine + 2 NADPH + 2 H+ + 2 O2 = 2 Nomega-hydroxy-L-arginine + 2 NADP+ + 2 H2O
   enzyme: nitric-oxide synthase (NADPH) (EC 1.14.13.39) [Homo sapiens NOS1, NOS2, NOS3; Mus musculus Nos1, Nos2, Nos3; Arabidopsis thaliana NOA1]; no enzyme assigned
   note: the former part of multi-step reaction (see R00557, R00558+R00111)   subsequently R00111   NADH (see R10107); natural substrates
   ids: KEGG R00558; MetaCyc RXN-13564; BRENDA BR52112
39. putrescine + pyruvate = 4-aminobutanal + alanine
   enzyme: putrescine-pyruvate transaminase (EC 2.6.1.113); diamine transaminase (EC 2.6.1.29) [Escherichia coli K-12 patA]; putrescine-2-oxoglutarate transaminase (EC 2.6.1.82) [Escherichia coli K-12 patA]
   note: natural substrates
   ids: KEGG R08714; MetaCyc RXN-8; BRENDA BR52062
40. S-adenosyl 3-(methylsulfanyl)propylamine + spermidine = S-methyl-5'-thioadenosine + spermine
   enzyme: N1-aminopropylagmatine synthase (EC 2.5.1.104); spermidine synthase (EC 2.5.1.16) [Homo sapiens SRM; Mus musculus Srm; Saccharomyces cerevisiae S288C SPE3; Escherichia coli K-12 speE; Arabidopsis thaliana SPDSYN1, SPDSYN2; Bacillus subtilis subsp. subtilis str. 168 speE]; spermine synthase (EC 2.5.1.22) [Homo sapiens SMS; Mus musculus Sms; Saccharomyces cerevisiae S288C SPE4; Escherichia coli K-12 speE; Arabidopsis thaliana SPMS]; sym-norspermidine synthase (EC 2.5.1.23); thermospermine synthase (EC 2.5.1.79) [Escherichia coli K-12 speE; Arabidopsis thaliana ACL5]
   note: natural substrates
   ids: KEGG R02869; MetaCyc SPERMINE-SYNTHASE-RXN; SABIO-RK 2733; BRENDA BR44280
41. S-adenosyl 3-(methylsulfanyl)propylamine + putrescine = S-methyl-5'-thioadenosine + spermidine
   enzyme: N1-aminopropylagmatine synthase (EC 2.5.1.104); spermidine synthase (EC 2.5.1.16) [Homo sapiens SRM; Mus musculus Srm; Saccharomyces cerevisiae S288C SPE3; Escherichia coli K-12 speE; Arabidopsis thaliana SPDSYN1, SPDSYN2; Bacillus subtilis subsp. subtilis str. 168 speE]; sym-norspermidine synthase (EC 2.5.1.23)
   note: natural substrates
   ids: KEGG R01920; MetaCyc SPERMIDINESYN-RXN; SABIO-RK 1974; BRENDA BR47664
42. creatine + H2O = sarcosine + urea
   enzyme: creatinase (EC 3.5.3.3)
   note: natural substrates
   ids: KEGG R01566; MetaCyc CREATINASE-RXN; BRENDA BR29522
43. ATP + creatine = ADP + phosphocreatine
   enzyme: creatine kinase (EC 2.7.3.2) [Homo sapiens CKB, CKM, CKMT2, CKMT1A; Mus musculus Ckb, Ckm, Ckmt2, Ckmt1]; taurocyamine kinase (EC 2.7.3.4)
   note: natural substrates
   ids: KEGG R01881; MetaCyc CREATINE-KINASE-RXN; SABIO-RK 1941; BRENDA BR47833
44. L-glutamate 5-semialdehyde + NAD+ + H2O = L-glutamate + NADH + H+
   enzyme: succinate-semialdehyde dehydrogenase (NAD+) (EC 1.2.1.24) [Homo sapiens ALDH2, ALDH5A1; Mus musculus Aldh2, Aldh5a1; Escherichia coli K-12 puuC; Arabidopsis thaliana ALDH5F1]; glutamate-5-semialdehyde dehydrogenase (EC 1.2.1.41) [Homo sapiens ALDH18A1; Mus musculus Aldh18a1; Saccharomyces cerevisiae S288C PRO2; Escherichia coli K-12 proA; Arabidopsis thaliana P5CSA, P5CSB; Bacillus subtilis subsp. subtilis str. 168 proA]; aldehyde dehydrogenase [NAD(P)+] (EC 1.2.1.5) [Homo sapiens ALDH3A1, ALDH3B1; Mus musculus Aldh3a1, Aldh3b1; Saccharomyces cerevisiae S288C ALD4]; L-glutamate gamma-semialdehyde dehydrogenase (EC 1.2.1.88) [Homo sapiens ALDH4A1; Mus musculus Aldh4a1; Saccharomyces cerevisiae S288C PUT2; Escherichia coli K-12 putA; Arabidopsis thaliana ALDH12A1; Bacillus subtilis subsp. subtilis str. 168 putC, rocA]
   note: the second step of two-step reaction (see R00707, R03314+R00245)   following after R03314; natural substrates
   ids: KEGG R00245; MetaCyc RXN-14116; SABIO-RK 11705,756; BRENDA BR36889
45. L-glutamate 5-semialdehyde = (S)-1-pyrroline-5-carboxylate + H+ + H2O
   enzyme: no enzyme assigned; spontaneous reaction (EC 0.0.0.0)
   note: non enzymatic; natural substrates
   ids: KEGG R03314; MetaCyc SPONTPRO-RXN; BRENDA BR52883
46. 4-aminobutanal + NAD+ + H2O = 4-aminobutanoate + NADH + H+
   enzyme:  (EC 1.2.1); aminobutyraldehyde dehydrogenase (EC 1.2.1.19) [Homo sapiens ALDH1A1, ALDH9A1, ALDH2; Mus musculus Aldh1a1, Aldh9a1, Aldh2; Escherichia coli K-12 patD, puuC; Arabidopsis thaliana ALDH10A8, ALDH10A9]; succinate-semialdehyde dehydrogenase (NAD+) (EC 1.2.1.24) [Homo sapiens ALDH2, ALDH5A1; Mus musculus Aldh2, Aldh5a1; Escherichia coli K-12 puuC; Arabidopsis thaliana ALDH5F1]; aldehyde dehydrogenase (NAD+) (EC 1.2.1.3) [Homo sapiens ALDH1A1, ALDH1B1, ALDH3A2, ALDH3B2, ALDH7A1, ALDH9A1, ALDH2; Mus musculus Aldh1a1, Aldh1a7, Aldh1b1, Aldh3a2, Aldh3b2, Aldh3b3, Aldh7a1, Aldh9a1, Aldh2; Saccharomyces cerevisiae S288C ALD2, ALD3, HFD1; Arabidopsis thaliana ALDH22A1, ALDH2B4, ALDH2B7, ALDH2C4, ALDH3F1, ALDH3H1, ALDH3I1, ALDH7B4; Bacillus subtilis subsp. subtilis str. 168 ywdH, aldX, dhaS, aldY]; 4-trimethylammoniobutyraldehyde dehydrogenase (EC 1.2.1.47) [Homo sapiens ALDH9A1; Mus musculus Aldh9a1; Arabidopsis thaliana ALDH10A8, ALDH10A9]; gamma-guanidinobutyraldehyde dehydrogenase (EC 1.2.1.54) [Arabidopsis thaliana ALDH10A8, ALDH10A9]; betaine-aldehyde dehydrogenase (EC 1.2.1.8) [Homo sapiens ALDH7A1; Mus musculus Aldh7a1; Escherichia coli K-12 betA, betB; Arabidopsis thaliana ALDH10A8, ALDH10A9; Bacillus subtilis subsp. subtilis str. 168 gbsA]
   note: natural substrates
   ids: KEGG R02549; MetaCyc AMINOBUTDEHYDROG-RXN; SABIO-RK 2464; BRENDA BR29390
47. L-ornithine = putrescine + CO2
   enzyme: ornithine decarboxylase (EC 4.1.1.17) [Homo sapiens ODC1; Mus musculus Odc1; Saccharomyces cerevisiae S288C SPE1; Escherichia coli K-12 speC, speF]; lysine decarboxylase (EC 4.1.1.18) [Escherichia coli K-12 ldcC, cadA]; arginine decarboxylase (EC 4.1.1.19) [Escherichia coli K-12 adiA, speA; Arabidopsis thaliana ADC1, ADC2; Bacillus subtilis subsp. subtilis str. 168 speA]; diaminobutyrate decarboxylase (EC 4.1.1.86); lysine/ornithine carboxy-lyase (EC 4.1.1.B12)
   note: natural substrates
   ids: KEGG R00670; MetaCyc ORNDECARBOX-RXN; SABIO-RK 1050; BRENDA BR277

Pathway: Arginine and proline metabolism (KEGG pathway; reactions matched in BKMS-react)